YAP/TAZ in soluble biological signals in bone
Role of YAP/TAZ in bone diseases: A transductor from mechanics to biology. Xin Chen, et al. J Orthop Translat. 2025 Mar;51(NA). PMC11787699, F1

Role of YAP/TAZ in soluble biological signals in bone. The localization of YAP/TAZ is influenced by various soluble signaling factors. For example, molecules such as FGF-2, RANK, ERα, VEGF, and S1P/LPA can regulate the fate of YAP/TAZ through direct action or the classical Hippo signaling pathway, causing it to remain in the cytoplasm or be degraded by the proteasome. Conversely, upstream signals from BMP-2, IGF-1, TGF-β, GC, and DEX drive YAP/TAZ to the nucleus, where they interact with the TEAD and Smad protein families

Candidate Homo sapiens genes, from OCR of the figure and alias matching: LPA, SMAD2, SMAD3, SMAD4, RHO, MST1, SMAD5, SMAD1
